Organism: Acidothermus cellulolyticus (strain ATCC 43068 / DSM 8971 / 11B)

Sub-pathway: L-seryl-tRNA(Sec) from L-serine and tRNA(Sec)
Step 1 of 1: Serine--tRNA ligase, gene serS (Acel_2104), UniProt A0LWR6, EC 6.1.1.11
  tRNA(Ser) + L-serine + ATP = L-seryl-tRNA(Ser) + AMP + diphosphate + H(+) [RHEA:12292]
  tRNA(Sec) + L-serine + ATP = L-seryl-tRNA(Sec) + AMP + diphosphate + H(+) [RHEA:42580]
  Location: Cytoplasm
  Function: Catalyzes the attachment of serine to tRNA(Ser). Is also able to aminoacylate tRNA(Sec) with serine, to form the misacylated tRNA L-seryl-tRNA(Sec), which will be further converted into selenocysteinyl-tRNA(Sec).
  Evidence for the pathway: by sequence model

Pathway: selenocysteinyl-tRNA(Sec) biosynthesis (aminoacyl-trna biosynthesis) in Acidothermus cellulolyticus (strain ATCC 43068 / DSM 8971 / 11B).
